serine and glycine biosynthesis
Source: HumanCyc, through Pathway Commons. Organism: Homo sapiens.
The pairs below are inferred automatically from reactions and complexes. Any citations are for those, not for the pair itself.

Relations between its molecules:
PHGDH catalyses a step that precedes the step catalysed by PSAT1 [PMID 10713460, 11751922, 12633500, 19235232].
PSAT1 catalyses a step that precedes the step catalysed by PSPH [PMID 9188776, 9573387, 12213811, 12633500]; VPS29 [PMID 12633500, 16737443].
PSPH catalyses a step that precedes the step catalysed by SHMT1 [PMID 8505317, 8611185, 9038835, 9188776, 9573387, 9753690 and 1 more]; SHMT2 [PMID 8999870, 9188776, 12213811].
SHMT1 catalyses a step that precedes the step catalysed by SHMT2 [PMID 627563, 8999870].
VPS29 catalyses a step that precedes the step catalysed by SHMT1 [PMID 8505317, 16737443]; SHMT2 [PMID 8999870, 16737443].
Each of 3-phosphonatooxypyruvate(3-), L-glutamate(1-) is consumed under control of PSAT1 [PMID 12633500].
Each of tetrahydrofolyl-poly(glutamic acid) macromolecule, L-serine zwitterion is consumed under control of SHMT1 [PMID 8505317, 9753690]; SHMT2 [PMID 8999870].
glycine zwitterion is consumed under control of SHMT1 [PMID 8505317]; SHMT2 [PMID 8999870, 21876188].
O-phosphonato-L-serine(2-) is consumed under control of PSPH [PMID 9188776, 12213811]; VPS29 [PMID 16737443].
3-phosphonato-D-glycerate(3-) is consumed under control of PHGDH [PMID 10713460, 11751922, 19235232].
3-phosphonatooxypyruvate(3-) is used to produce 2-oxoglutarate(2-) [PMID 12633500]; O-phosphonato-L-serine(2-).
Each of tetrahydrofolyl-poly(glutamic acid) macromolecule, L-serine zwitterion is used to produce glycine zwitterion [PMID 9753690].
L-glutamate(1-) is used to produce 2-oxoglutarate(2-) [PMID 429360, 454616, 754189, 1737786, 1931970, 1973834 and 43 more]; O-phosphonato-L-serine(2-).
glycine zwitterion is used to produce tetrahydrofolyl-poly(glutamic acid) macromolecule [PMID 9753690]; L-serine zwitterion [PMID 9753690, 21876188].
O-phosphonato-L-serine(2-) is used to produce L-serine zwitterion.
3-phosphonato-D-glycerate(3-) is used to produce 3-phosphonatooxypyruvate(3-) [PMID 10713460].
PHGDH controls production of 3-phosphonatooxypyruvate(3-) [PMID 10713460, 11751922].
PSAT1 controls production of 2-oxoglutarate(2-), O-phosphonato-L-serine(2-) [PMID 12633500].
PSPH controls production of L-serine zwitterion [PMID 9188776, 12213811].
SHMT1 controls production of L-serine zwitterion, tetrahydrofolyl-poly(glutamic acid) macromolecule [PMID 8505317]; glycine zwitterion [PMID 627563, 3110140, 6795186, 8505317, 9753690, 11802770].
SHMT2 controls production of glycine zwitterion, tetrahydrofolyl-poly(glutamic acid) macromolecule [PMID 8999870]; L-serine zwitterion [PMID 8999870, 21876188].
VPS29 controls production of L-serine zwitterion [PMID 16737443].
3-phosphonatooxypyruvate(3-) reacts with L-glutamate(1-) [PMID 12633500].
tetrahydrofolyl-poly(glutamic acid) macromolecule reacts with L-serine zwitterion [PMID 9753690].

Genes (6): PHGDH, PSAT1, PSPH, SHMT1, SHMT2, VPS29
Small molecules (8): 2-oxoglutarate(2-); 3-phosphonato-D-glycerate(3-); 3-phosphonatooxypyruvate(3-); L-glutamate(1-); L-serine zwitterion; O-phosphonato-L-serine(2-); glycine zwitterion; tetrahydrofolyl-poly(glutamic acid) macromolecule